Lighting Reaction -- Chen Yang in an organism that the file does not name
Subsystem of OptFlux repository model iAK692, a genome-scale metabolic model of an organism that the file does not name. It holds 1 reaction.

- 2 NADP+ + 2.6 ADP + 2.6 phosphate + 4 APF + 2 H2O -> 2 NADPH + 2.6 ATP + O2pro + 2 H+ in the cytosol. SP0686, no gene assigned.